Organism: Homo sapiens (Human)

Member: E3 ubiquitin-protein ligase TRIM65, gene TRIM65, UniProt Q6PJ69, EC 2.3.2.27
  S-ubiquitinyl-[E2 ubiquitin-conjugating enzyme]-L-cysteine + [acceptor protein]-L-lysine = [E2 ubiquitin-conjugating enzyme]-L-cysteine + N(6)-ubiquitinyl-[acceptor protein]-L-lysine. PMID:24778252, PMID:31310649
  Location: Cytoplasm
Member: E3 ubiquitin-protein ligase TRIM68, gene TRIM68, UniProt Q6AZZ1, EC 2.3.2.27
  S-ubiquitinyl-[E2 ubiquitin-conjugating enzyme]-L-cysteine + [acceptor protein]-L-lysine = [E2 ubiquitin-conjugating enzyme]-L-cysteine + N(6)-ubiquitinyl-[acceptor protein]-L-lysine.
  Location: Cytoplasm, perinuclear region. Nucleus
  Function: Functions as a ubiquitin E3 ligase. Acts as a coactivator of androgen receptor (AR) depending on its ubiquitin ligase activity.
Member: E3 ubiquitin-protein ligase TRIM69, gene TRIM69, UniProt Q86WT6, EC 2.3.2.27
  S-ubiquitinyl-[E2 ubiquitin-conjugating enzyme]-L-cysteine + [acceptor protein]-L-lysine = [E2 ubiquitin-conjugating enzyme]-L-cysteine + N(6)-ubiquitinyl-[acceptor protein]-L-lysine. PMID:30142214, PMID:37739411, PMID:41865946
  Location: Cytoplasm. Nucleus. Nucleus speckle. Cytoplasm, cytoskeleton, microtubule organizing center, centrosome
  Evidence for the pathway: experimental (PMID:30142214, PMID:37739411, PMID:41865946)
Member: E3 ubiquitin-protein ligase TRIM7, gene TRIM7, UniProt Q9C029, EC 2.3.2.27
  S-ubiquitinyl-[E2 ubiquitin-conjugating enzyme]-L-cysteine + [acceptor protein]-L-lysine = [E2 ubiquitin-conjugating enzyme]-L-cysteine + N(6)-ubiquitinyl-[acceptor protein]-L-lysine. PMID:25851810
  Location: Nucleus. Cytoplasm. Golgi apparatus
  Function: E3 ubiquitin-protein ligase that have both tumor-promoting and tumor-suppressing activities and functions in several biological processes including innate immunity, regulation of ferroptosis as well as cell proliferation and migration (PubMed:25851810, PubMed:32853985, PubMed:34062120). Acts as an antiviral effector against multiple viruses by targeting specific viral proteins for ubiquitination and degradation including norovirus NTPase protein or SARS-CoV-2 NSP5 and NSP8 proteins (PubMed:34062120, PubMed:35982226). Mechanistically, recognizes the C-terminal glutamine-containing motif usually generated by viral proteases that process the polyproteins and trigger their ubiquitination and subsequent degradation (PubMed:35867826, PubMed:35893676, PubMed:35982226). Mediates 'Lys-63'-linked polyubiquitination and stabilization of the JUN coactivator RNF187 in response to growth factor signaling via the MEK/ERK pathway, thereby regulating JUN transactivation and cellular proliferation (PubMed:25851810). Promotes the TLR4-mediated signaling activation through its E3 ligase domain leading to production of pro-inflammatory cytokines and type I interferon (By similarity). Also plays a negative role in the regulation of exogenous cytosolic DNA virus-triggered immune response. Mechanistically, enhances the 'Lys-48'-linked ubiquitination of STING1 leading to its proteasome-dependent degradation (PubMed:32126128). Mediates the ubiquitination of the SIN3-HDAC chromatin remodeling complex component BRMS1 (PubMed:32853985). Modulates NCOA4-mediated ferritinophagy and ferroptosis in glioblastoma cells by ubiquitinating NCOA4, leading to its degradation (PubMed:36067704).
  Function: (Microbial infection) Promotes Zika virus replication by mediating envelope protein E ubiquitination.
  Evidence for the pathway: experimental (PMID:25851810)
Member: E3 ubiquitin-protein ligase TRIM71, gene TRIM71, UniProt Q2Q1W2, EC 2.3.2.27
  S-ubiquitinyl-[E2 ubiquitin-conjugating enzyme]-L-cysteine + [acceptor protein]-L-lysine = [E2 ubiquitin-conjugating enzyme]-L-cysteine + N(6)-ubiquitinyl-[acceptor protein]-L-lysine.
  Location: Cytoplasm, P-body
Member: Tripartite motif-containing protein 72, gene TRIM72, UniProt Q6ZMU5, EC 2.3.2.27
  S-ubiquitinyl-[E2 ubiquitin-conjugating enzyme]-L-cysteine + [acceptor protein]-L-lysine = [E2 ubiquitin-conjugating enzyme]-L-cysteine + N(6)-ubiquitinyl-[acceptor protein]-L-lysine. PMID:36944613
  Regulation: Specifically binds phosphatidylserine (PubMed:36944613). The binding to phospholipids enhances ubiquitination activity (By similarity).
  Location: Cell membrane, sarcolemma. Cytoplasmic vesicle membrane
  Evidence for the pathway: experimental (PMID:36944613)
Member: E3 ubiquitin-protein ligase TRIM8, gene TRIM8, UniProt Q9BZR9, EC 2.3.2.27
  S-ubiquitinyl-[E2 ubiquitin-conjugating enzyme]-L-cysteine + [acceptor protein]-L-lysine = [E2 ubiquitin-conjugating enzyme]-L-cysteine + N(6)-ubiquitinyl-[acceptor protein]-L-lysine.
  Location: Cytoplasm. Nucleus. Nucleus, nuclear body
Member: E3 ubiquitin-protein ligase TRIM9, gene TRIM9, UniProt Q9C026, EC 2.3.2.27
  S-ubiquitinyl-[E2 ubiquitin-conjugating enzyme]-L-cysteine + [acceptor protein]-L-lysine = [E2 ubiquitin-conjugating enzyme]-L-cysteine + N(6)-ubiquitinyl-[acceptor protein]-L-lysine. PMID:20085810
  Location: Cytoplasm. Cell projection, dendrite. Cytoplasmic vesicle, secretory vesicle, synaptic vesicle. Synapse. Cytoplasm, cytoskeleton
  Evidence for the pathway: experimental (PMID:20085810)
Member: Probable E3 ubiquitin-protein ligase TRIML1, gene TRIML1, UniProt Q8N9V2, EC 2.3.2.27
  S-ubiquitinyl-[E2 ubiquitin-conjugating enzyme]-L-cysteine + [acceptor protein]-L-lysine = [E2 ubiquitin-conjugating enzyme]-L-cysteine + N(6)-ubiquitinyl-[acceptor protein]-L-lysine.
Member: Probable E3 ubiquitin-protein ligase TRIML2, gene TRIML2, UniProt Q8N7C3, EC 2.3.2.27
  S-ubiquitinyl-[E2 ubiquitin-conjugating enzyme]-L-cysteine + [acceptor protein]-L-lysine = [E2 ubiquitin-conjugating enzyme]-L-cysteine + N(6)-ubiquitinyl-[acceptor protein]-L-lysine.
Member: E3 ubiquitin-protein ligase TRIP12, gene TRIP12, UniProt Q14669, EC 2.3.2.26
  S-ubiquitinyl-[E2 ubiquitin-conjugating enzyme]-L-cysteine + [acceptor protein]-L-lysine = [E2 ubiquitin-conjugating enzyme]-L-cysteine + N(6)-ubiquitinyl-[acceptor protein]-L-lysine. PMID:18627766, PMID:20208519, PMID:30982744, PMID:40128189, PMID:40419785
  Regulation: Preferentially modifies 'Lys-29' in the proximal ubiquitin in a 'Lys-48'-linked di-ubiquitin chain.
  Location: Nucleus, nucleoplasm. Nucleus. Chromosome
  Evidence for the pathway: experimental (PMID:18627766, PMID:20208519, PMID:30982744)
Member: Short transient receptor potential channel 4-associated protein, gene TRPC4AP, UniProt Q8TEL6
  Location: Cytoplasm, perinuclear region
  Function: Substrate-recognition component of a DCX (DDB1-CUL4-X-box) E3 ubiquitin-protein ligase complex required for cell cycle control (PubMed:20551172, PubMed:29779948). The DCX(TRPC4AP) complex specifically mediates the polyubiquitination and subsequent degradation of MYC as part of the DesCEND (destruction via C-end degrons) pathway (PubMed:20551172, PubMed:29779948). The DesCEND (destruction via C-end degrons) pathway recognizes a C-degron located at the extreme C terminus of target proteins, leading to their ubiquitination and degradation (PubMed:29779948). The DCX(TRPC4AP) complex specifically recognizes proteins with an arginine at the minus 3 position (R-3 motif) at the C-terminus, such as MYC, leading to their ubiquitination and degradation (PubMed:29779948). Also participates in the activation of NFKB1 in response to ligation of TNFRSF1A, possibly by linking TNFRSF1A to the IKK signalosome (By similarity). Involved in JNK activation via its interaction with TRAF2 (By similarity). Also involved in elevation of endoplasmic reticulum Ca(2+) storage reduction in response to CHRM1 (By similarity).
  Evidence for the pathway: experimental (PMID:20551172)
Member: E3 ubiquitin-protein ligase TTC3, gene TTC3, UniProt P53804, EC 2.3.2.27
  S-ubiquitinyl-[E2 ubiquitin-conjugating enzyme]-L-cysteine + [acceptor protein]-L-lysine = [E2 ubiquitin-conjugating enzyme]-L-cysteine + N(6)-ubiquitinyl-[acceptor protein]-L-lysine. PMID:20059950, PMID:30696809
  Location: Nucleus. Cytoplasm. Golgi apparatus
  Function: E3 ubiquitin-protein ligase which catalyzes the formation of 'Lys-48'-polyubiquitin chains (PubMed:20059950, PubMed:30696809). Mediates the ubiquitination and subsequent degradation of phosphorylated Akt (AKT1, AKT2 and AKT3) in the nucleus (PubMed:20059950). Acts as a terminal regulator of Akt signaling after activation; its phosphorylation by Akt, which is a prerequisite for ubiquitin ligase activity, suggests the existence of a regulation mechanism required to control Akt levels after activation (PubMed:20059950). Positively regulates TGFB1-induced epithelial-mesenchymal transition and myofibroblast differentiation by mediating the ubiquitination and subsequent degradation of SMURF2 (PubMed:30696809). Regulates neuronal differentiation by regulating actin remodeling and Golgi organization via a signaling cascade involving RHOA, CIT and ROCK (PubMed:17488780, PubMed:24695496). Inhibits cell proliferation (PubMed:30203323).
  Evidence for the pathway: experimental (PMID:20059950, PMID:30696809)
Member: Tubby-related protein 4, gene TULP4, UniProt Q9NRJ4
  Location: Cytoplasm
  Function: May be a substrate-recognition component of a SCF-like ECS (Elongin-Cullin-SOCS-box protein) E3 ubiquitin ligase complex which mediates the ubiquitination and subsequent proteasomal degradation of target proteins.
Member: Ubiquitin-like modifier-activating enzyme 1, gene UBA1, UniProt P22314, EC 6.2.1.45
  ATP + ubiquitin + [E1 ubiquitin-activating enzyme]-L-cysteine = AMP + diphosphate + S-ubiquitinyl-[E1 ubiquitin-activating enzyme]-L-cysteine. PMID:1447181
  Location: Cytoplasm. Mitochondrion. Nucleus. [Isoform 1]: Nucleus. [Isoform 2]: Cytoplasm
  Evidence for the pathway: experimental (PMID:1447181, PMID:1606621)
Member: Ubiquitin-like modifier-activating enzyme 6, gene UBA6, UniProt A0AVT1, EC 6.2.1.45
  ATP + ubiquitin + [E1 ubiquitin-activating enzyme]-L-cysteine = AMP + diphosphate + S-ubiquitinyl-[E1 ubiquitin-activating enzyme]-L-cysteine. PMID:35970836, PMID:35986001
  Function: Activates ubiquitin by first adenylating its C-terminal glycine residue with ATP, and thereafter linking this residue to the side chain of a cysteine residue in E1, yielding a ubiquitin-E1 thioester and free AMP (PubMed:35970836, PubMed:35986001). Specific for ubiquitin, does not activate ubiquitin-like peptides. Also activates UBD/FAT10 conjugation via adenylation of its C-terminal glycine (PubMed:17889673, PubMed:35970836, PubMed:35986001). Differs from UBE1 in its specificity for substrate E2 charging. Does not charge cell cycle E2s, such as CDC34. Essential for embryonic development. Isoform 2 may play a key role in ubiquitin system and may influence spermatogenesis and male fertility.
  Evidence for the pathway: experimental (PMID:35970836, PMID:35986001)
Member: Ubiquitin-like modifier-activating enzyme 7, gene UBA7, UniProt P41226, EC 6.2.1.-
  Location: Cytoplasm. Nucleus
  Function: E1-activating enzyme that catalyzes the covalent conjugation of the ubiquitin-like protein product of ISG15 to additional interferon stimulated proteins (ISGs) as well as other cellular proteins such as P53 in a process termed protein ISGylation (PubMed:27545325). Plays an essential role in antiviral immunity together with ISG15 by restricting the replication of many viruses including rabies virus, influenza virus, sindbis virus, rotavirus or human cytomegalovirus (PubMed:16254333, PubMed:19073728, PubMed:29056542, PubMed:29743376, PubMed:37722521). For example, ISG15 modification of influenza A protein NS1 disrupts the association of the NS1 with importin-alpha leading to NS1 nuclear import inhibition (PubMed:20133869). ISGylation of human cytomegalovirs protein UL26 regulates its stability and inhibits its activities to suppress NF-kappa-B signaling (PubMed:27564865).
  Evidence for the pathway: experimental (PMID:11157743)
Member: Ubiquitin-associated domain-containing protein 1, gene UBAC1, UniProt Q9BSL1
  Location: Cytoplasm
  Function: Non-catalytic component of the KPC complex, a E3 ubiquitin-protein ligase complex that mediates polyubiquitination of target proteins, such as CDKN1B and NFKB1 (PubMed:15531880, PubMed:15746103, PubMed:16227581, PubMed:25860612). The KPC complex catalyzes polyubiquitination and proteasome-mediated degradation of CDKN1B during G1 phase of the cell cycle (PubMed:15531880, PubMed:15746103). The KPC complex also acts as a key regulator of the NF-kappa-B signaling by promoting maturation of the NFKB1 component of NF-kappa-B by catalyzing ubiquitination of the NFKB1 p105 precursor (PubMed:25860612). Within the KPC complex, UBAC1 acts as an adapter that promotes the transfer of target proteins that have been polyubiquitinated by RNF123/KPC1 to the 26S proteasome (PubMed:16227581).
  Evidence for the pathway: experimental (PMID:15531880, PMID:15746103, PMID:25860612)
Member: Ubiquitin-conjugating enzyme E2 A, gene UBE2A, UniProt P49459, EC 2.3.2.23
  S-ubiquitinyl-[E1 ubiquitin-activating enzyme]-L-cysteine + [E2 ubiquitin-conjugating enzyme]-L-cysteine = [E1 ubiquitin-activating enzyme]-L-cysteine + S-ubiquitinyl-[E2 ubiquitin-conjugating enzyme]-L-cysteine. PMID:20061386, PMID:23685073
  Location: Late endosome. Lysosome
  Function: E2 ubiquitin-conjugating enzyme that accepts ubiquitin from the ubiquitin-activating enzyme E1 and transfers it to a E3 ubiquitin-protein ligase (PubMed:16337599, PubMed:20061386, PubMed:23685073, PubMed:25582440, PubMed:38297121). In vitro catalyzes 'Lys-11', as well as 'Lys-48'-linked polyubiquitination (PubMed:20061386). Together with the E3 enzyme BRE1 (RNF20 and/or RNF40), plays a role in transcription regulation by catalyzing the monoubiquitination of histone H2B at 'Lys-120' to form H2BK120ub1 (PubMed:16337599). H2BK120ub1 gives a specific tag for epigenetic transcriptional activation, elongation by RNA polymerase II, telomeric silencing, and is also a prerequisite for H3K4me and H3K79me formation (PubMed:16337599). Involved in mitophagy by acting as a E2 ubiquitin-conjugating enzyme for PRKN (PubMed:23685073). In association with the E3 enzyme UBR4, is involved in N-end rule-dependent protein degradation (PubMed:38182926). In association with the E3 ubiquitin-protein ligase complex SIFI, inhibits the mitochondrial stress response by acting as a E2 ubiquitin-conjugating enzyme for UBR4 and KCMF1 (PubMed:38297121).
  Evidence for the pathway: experimental (PMID:20061386, PMID:23685073)
Member: Ubiquitin-conjugating enzyme E2 B, gene UBE2B, UniProt P63146, EC 2.3.2.23
  S-ubiquitinyl-[E1 ubiquitin-activating enzyme]-L-cysteine + [E2 ubiquitin-conjugating enzyme]-L-cysteine = [E1 ubiquitin-activating enzyme]-L-cysteine + S-ubiquitinyl-[E2 ubiquitin-conjugating enzyme]-L-cysteine. PMID:20061386
  Location: Cell membrane. Nucleus
  Evidence for the pathway: experimental (PMID:20061386)
Member: Ubiquitin-conjugating enzyme E2 C, gene UBE2C, UniProt O00762, EC 2.3.2.23, 2.3.2.24
  S-ubiquitinyl-[E1 ubiquitin-activating enzyme]-L-cysteine + [E2 ubiquitin-conjugating enzyme]-L-cysteine = [E1 ubiquitin-activating enzyme]-L-cysteine + S-ubiquitinyl-[E2 ubiquitin-conjugating enzyme]-L-cysteine. PMID:18485873, PMID:20061386, PMID:27910872
  S-ubiquitinyl-[E1 ubiquitin-activating enzyme]-L-cysteine + [acceptor protein]-L-lysine = [E1 ubiquitin-activating enzyme]-L-cysteine + N(6)-monoubiquitinyl-[acceptor protein]-L-lysine. PMID:17588522
  Evidence for the pathway: experimental (PMID:18485873)
Member: Ubiquitin-conjugating enzyme E2 D1, gene UBE2D1, UniProt P51668, EC 2.3.2.23, 2.3.2.24
  S-ubiquitinyl-[E1 ubiquitin-activating enzyme]-L-cysteine + [E2 ubiquitin-conjugating enzyme]-L-cysteine = [E1 ubiquitin-activating enzyme]-L-cysteine + S-ubiquitinyl-[E2 ubiquitin-conjugating enzyme]-L-cysteine. PMID:18042044, PMID:19854139, PMID:20061386
  S-ubiquitinyl-[E1 ubiquitin-activating enzyme]-L-cysteine + [acceptor protein]-L-lysine = [E1 ubiquitin-activating enzyme]-L-cysteine + N(6)-monoubiquitinyl-[acceptor protein]-L-lysine. PMID:17588522
  Location: Cytoplasm
  Evidence for the pathway: by sequence model
Member: Ubiquitin-conjugating enzyme E2 D2, gene UBE2D2, UniProt P62837, EC 2.3.2.23, 2.3.2.24
  S-ubiquitinyl-[E1 ubiquitin-activating enzyme]-L-cysteine + [E2 ubiquitin-conjugating enzyme]-L-cysteine = [E1 ubiquitin-activating enzyme]-L-cysteine + S-ubiquitinyl-[E2 ubiquitin-conjugating enzyme]-L-cysteine. PMID:18042044, PMID:18703417, PMID:19854139, PMID:20061386, PMID:26789245
  S-ubiquitinyl-[E1 ubiquitin-activating enzyme]-L-cysteine + [acceptor protein]-L-lysine = [E1 ubiquitin-activating enzyme]-L-cysteine + N(6)-monoubiquitinyl-[acceptor protein]-L-lysine. PMID:17588522
  Function: E2 ubiquitin-conjugating enzyme that accepts ubiquitin from the ubiquitin-activating enzyme E1 and transfers it to a E3 ubiquitin-protein ligase (PubMed:10329681, PubMed:18042044, PubMed:18703417, PubMed:20061386, PubMed:20403326, PubMed:20525694, PubMed:26475854, PubMed:26789245, PubMed:28322253). Catalyzes 'Lys-48'-linked polyubiquitination (PubMed:10329681, PubMed:18042044, PubMed:18359941, PubMed:18703417, PubMed:20061386, PubMed:20403326, PubMed:20525694, PubMed:26475854). Mediates the selective degradation of short-lived and abnormal proteins (PubMed:10329681, PubMed:18042044, PubMed:18359941, PubMed:18703417, PubMed:20061386, PubMed:20403326, PubMed:20525694, PubMed:26475854). Functions in the E6/E6-AP-induced ubiquitination of p53/TP53 (PubMed:15280377). Mediates ubiquitination of PEX5 and SQSTM1 and autoubiquitination of STUB1 and TRAF6 (PubMed:18359941, PubMed:28322253). Involved in the signal-induced conjugation and subsequent degradation of NFKBIA, FBXW2-mediated GCM1 ubiquitination and degradation, MDM2-dependent degradation of p53/TP53 and the activation of MAVS in the mitochondria by RIGI in response to viral infection (PubMed:18703417, PubMed:20403326). Essential for viral activation of IRF3 (PubMed:19854139).
  Evidence for the pathway: experimental (PMID:26475854)
Member: Ubiquitin-conjugating enzyme E2 D3, gene UBE2D3, UniProt P61077, EC 2.3.2.23, 2.3.2.24
  S-ubiquitinyl-[E1 ubiquitin-activating enzyme]-L-cysteine + [E2 ubiquitin-conjugating enzyme]-L-cysteine = [E1 ubiquitin-activating enzyme]-L-cysteine + S-ubiquitinyl-[E2 ubiquitin-conjugating enzyme]-L-cysteine. PMID:20061386, PMID:28685749
  S-ubiquitinyl-[E1 ubiquitin-activating enzyme]-L-cysteine + [acceptor protein]-L-lysine = [E1 ubiquitin-activating enzyme]-L-cysteine + N(6)-monoubiquitinyl-[acceptor protein]-L-lysine. PMID:17588522
  Regulation: In oocytes and preimplantation embryos, E2 ubiquitin-protein transferase activity is inhibited by cytoplasmic lattices, which trap UBE2D3 in a compact autoinhibited conformation.
  Location: Cell membrane; Peripheral membrane protein. Endosome membrane; Peripheral membrane protein
  Function: Accepts ubiquitin from the E1 complex and catalyzes its covalent attachment to other proteins (PubMed:15247280, PubMed:15496420, PubMed:18284575, PubMed:20061386, PubMed:21532592, PubMed:28322253). In vitro catalyzes 'Lys-11'-, as well as 'Lys-48'-linked polyubiquitination (PubMed:15247280, PubMed:15496420, PubMed:18284575, PubMed:20061386, PubMed:21532592). Cooperates with the E2 CDC34 and the SCF(FBXW11) E3 ligase complex for the polyubiquitination of NFKBIA leading to its subsequent proteasomal degradation (PubMed:20347421). Acts as an initiator E2, priming the phosphorylated NFKBIA target at positions 'Lys-21' and/or 'Lys-22' with a monoubiquitin (PubMed:10329681). Ubiquitin chain elongation is then performed by CDC34, building ubiquitin chains from the UBE2D3-primed NFKBIA-linked ubiquitin (PubMed:10329681). Also acts as an initiator E2, in conjunction with RNF8, for the priming of PCNA (PubMed:18948756). Monoubiquitination of PCNA, and its subsequent polyubiquitination, are essential events in the operation of the DNA damage tolerance (DDT) pathway that is activated after DNA damage caused by UV or chemical agents during S-phase (PubMed:18948756). Associates with the BRCA1/BARD1 E3 ligase complex to perform ubiquitination at DNA damage sites following ionizing radiation leading to DNA repair (PubMed:16628214). Targets DAPK3 for ubiquitination which influences promyelocytic leukemia protein nuclear body (PML-NB) formation in the nucleus (PubMed:18515077). In conjunction with the MDM2 and TOPORS E3 ligases, functions ubiquitination of p53/TP53 (PubMed:12646252, PubMed:15280377). In conjunction with the CBL E3 ligase, targets EGFR for polyubiquitination at the plasma membrane as well as during its internalization and transport on endosomes (PubMed:18508924). In conjunction with the STUB1 E3 quality control E3 ligase, ubiquitinates unfolded proteins to catalyze their immediate destruction (PubMed:11743028). Together with RNF135, catalyzes the viral RNA-dependent 'Lys-63'-linked polyubiquitination of RIGI to activate the downstream signaling pathway that leads to interferon beta production (PubMed:28469175). Together with ZNF598, catalyzes ubiquitination of 40S ribosomal proteins in response to ribosome collisions (PubMed:28685749). In cooperation with the GATOR2 complex, catalyzes 'Lys-6'-linked ubiquitination of NPRL2 (PubMed:36528027).
  Evidence for the pathway: experimental (PMID:28685749)
Member: Ubiquitin-conjugating enzyme E2 D4, gene UBE2D4, UniProt Q9Y2X8, EC 2.3.2.23
  S-ubiquitinyl-[E1 ubiquitin-activating enzyme]-L-cysteine + [E2 ubiquitin-conjugating enzyme]-L-cysteine = [E1 ubiquitin-activating enzyme]-L-cysteine + S-ubiquitinyl-[E2 ubiquitin-conjugating enzyme]-L-cysteine. PMID:20061386
  Function: Accepts ubiquitin from the E1 complex and catalyzes its covalent attachment to other proteins. In vitro able to promote polyubiquitination using all 7 ubiquitin Lys residues, but may prefer 'Lys-11' and 'Lys-48'-linked polyubiquitination.
  Evidence for the pathway: by sequence model
Member: Ubiquitin-conjugating enzyme E2 E1, gene UBE2E1, UniProt P51965, EC 2.3.2.23, 2.3.2.24
  S-ubiquitinyl-[E1 ubiquitin-activating enzyme]-L-cysteine + [E2 ubiquitin-conjugating enzyme]-L-cysteine = [E1 ubiquitin-activating enzyme]-L-cysteine + S-ubiquitinyl-[E2 ubiquitin-conjugating enzyme]-L-cysteine. PMID:20061386
  S-ubiquitinyl-[E1 ubiquitin-activating enzyme]-L-cysteine + [acceptor protein]-L-lysine = [E1 ubiquitin-activating enzyme]-L-cysteine + N(6)-monoubiquitinyl-[acceptor protein]-L-lysine. PMID:17588522
  Location: Nucleus
  Evidence for the pathway: by sequence model
Member: Ubiquitin-conjugating enzyme E2 E2, gene UBE2E2, UniProt Q96LR5, EC 2.3.2.23
  S-ubiquitinyl-[E1 ubiquitin-activating enzyme]-L-cysteine + [E2 ubiquitin-conjugating enzyme]-L-cysteine = [E1 ubiquitin-activating enzyme]-L-cysteine + S-ubiquitinyl-[E2 ubiquitin-conjugating enzyme]-L-cysteine. PMID:20061386
  Evidence for the pathway: by sequence model
Member: Ubiquitin-conjugating enzyme E2 E3, gene UBE2E3, UniProt Q969T4, EC 2.3.2.23
  S-ubiquitinyl-[E1 ubiquitin-activating enzyme]-L-cysteine + [E2 ubiquitin-conjugating enzyme]-L-cysteine = [E1 ubiquitin-activating enzyme]-L-cysteine + S-ubiquitinyl-[E2 ubiquitin-conjugating enzyme]-L-cysteine. PMID:20061386
  Location: Nucleus. Cytoplasm
  Function: Accepts ubiquitin from the E1 complex and catalyzes its covalent attachment to other proteins. In vitro catalyzes 'Lys-11'- and 'Lys-48'-, as well as 'Lys-63'-linked polyubiquitination. Participates in the regulation of transepithelial sodium transport in renal cells.
  Evidence for the pathway: by sequence model
Member: Ubiquitin-conjugating enzyme E2 G1, gene UBE2G1, UniProt P62253, EC 2.3.2.23
  S-ubiquitinyl-[E1 ubiquitin-activating enzyme]-L-cysteine + [E2 ubiquitin-conjugating enzyme]-L-cysteine = [E1 ubiquitin-activating enzyme]-L-cysteine + S-ubiquitinyl-[E2 ubiquitin-conjugating enzyme]-L-cysteine. PMID:20061386
  Evidence for the pathway: by sequence model
Member: Ubiquitin-conjugating enzyme E2 G2, gene UBE2G2, UniProt P60604, EC 2.3.2.23
  S-ubiquitinyl-[E1 ubiquitin-activating enzyme]-L-cysteine + [E2 ubiquitin-conjugating enzyme]-L-cysteine = [E1 ubiquitin-activating enzyme]-L-cysteine + S-ubiquitinyl-[E2 ubiquitin-conjugating enzyme]-L-cysteine. PMID:20061386
  Location: Endoplasmic reticulum. Lipid droplet
  Evidence for the pathway: by sequence model
Member: Ubiquitin-conjugating enzyme E2 H, gene UBE2H, UniProt P62256, EC 2.3.2.23, 2.3.2.24
  S-ubiquitinyl-[E1 ubiquitin-activating enzyme]-L-cysteine + [E2 ubiquitin-conjugating enzyme]-L-cysteine = [E1 ubiquitin-activating enzyme]-L-cysteine + S-ubiquitinyl-[E2 ubiquitin-conjugating enzyme]-L-cysteine. PMID:17588522, PMID:20061386, PMID:22496338, PMID:29911972, PMID:8132613
  S-ubiquitinyl-[E1 ubiquitin-activating enzyme]-L-cysteine + [acceptor protein]-L-lysine = [E1 ubiquitin-activating enzyme]-L-cysteine + N(6)-monoubiquitinyl-[acceptor protein]-L-lysine. PMID:17588522, PMID:8132613
  Evidence for the pathway: experimental (PMID:17588522, PMID:29911972, PMID:8132613)
Member: Ubiquitin-conjugating enzyme E2 J1, gene UBE2J1, UniProt Q9Y385, EC 2.3.2.23
  S-ubiquitinyl-[E1 ubiquitin-activating enzyme]-L-cysteine + [E2 ubiquitin-conjugating enzyme]-L-cysteine = [E1 ubiquitin-activating enzyme]-L-cysteine + S-ubiquitinyl-[E2 ubiquitin-conjugating enzyme]-L-cysteine.
  Location: Endoplasmic reticulum membrane; Single-pass type IV membrane protein
  Evidence for the pathway: by sequence model
Member: Ubiquitin-conjugating enzyme E2 J2, gene UBE2J2, UniProt Q8N2K1, EC 2.3.2.23
  S-ubiquitinyl-[E1 ubiquitin-activating enzyme]-L-cysteine + [E2 ubiquitin-conjugating enzyme]-L-cysteine = [E1 ubiquitin-activating enzyme]-L-cysteine + S-ubiquitinyl-[E2 ubiquitin-conjugating enzyme]-L-cysteine.
  Location: Endoplasmic reticulum membrane; Single-pass type IV membrane protein
  Function: Catalyzes the covalent attachment of ubiquitin to other proteins. Seems to function in the selective degradation of misfolded membrane proteins from the endoplasmic reticulum (ERAD) (By similarity). In cooperation with the GATOR2 complex, catalyzes 'Lys-6'-linked ubiquitination of NPRL2 (PubMed:36528027).
  Evidence for the pathway: by sequence model
Member: Ubiquitin-conjugating enzyme E2 K, gene UBE2K, UniProt P61086, EC 2.3.2.23
  S-ubiquitinyl-[E1 ubiquitin-activating enzyme]-L-cysteine + [E2 ubiquitin-conjugating enzyme]-L-cysteine = [E1 ubiquitin-activating enzyme]-L-cysteine + S-ubiquitinyl-[E2 ubiquitin-conjugating enzyme]-L-cysteine. PMID:20061386
  Location: Cytoplasm
  Evidence for the pathway: by sequence model
Member: Ubiquitin-conjugating enzyme E2 L3, gene UBE2L3, UniProt P68036, EC 2.3.2.23
  S-ubiquitinyl-[E1 ubiquitin-activating enzyme]-L-cysteine + [E2 ubiquitin-conjugating enzyme]-L-cysteine = [E1 ubiquitin-activating enzyme]-L-cysteine + S-ubiquitinyl-[E2 ubiquitin-conjugating enzyme]-L-cysteine. PMID:20061386, PMID:38605244
  Location: Nucleus. Cytoplasm
  Evidence for the pathway: by sequence model
Member: Ubiquitin-conjugating enzyme E2 L5, gene UBE2L5, UniProt A0A1B0GUS4, EC 2.3.2.23
  S-ubiquitinyl-[E1 ubiquitin-activating enzyme]-L-cysteine + [E2 ubiquitin-conjugating enzyme]-L-cysteine = [E1 ubiquitin-activating enzyme]-L-cysteine + S-ubiquitinyl-[E2 ubiquitin-conjugating enzyme]-L-cysteine.
  Evidence for the pathway: by sequence model
Member: Ubiquitin/ISG15-conjugating enzyme E2 L6, gene UBE2L6, UniProt O14933, EC 2.3.2.23
  S-ubiquitinyl-[E1 ubiquitin-activating enzyme]-L-cysteine + [E2 ubiquitin-conjugating enzyme]-L-cysteine = [E1 ubiquitin-activating enzyme]-L-cysteine + S-ubiquitinyl-[E2 ubiquitin-conjugating enzyme]-L-cysteine.
  Function: Catalyzes the covalent attachment of ubiquitin or ISG15 to other proteins (PubMed:15131269, PubMed:16428300). Functions in the E6/E6-AP-induced ubiquitination of p53/TP53 (PubMed:16427630). Promotes ubiquitination and subsequent proteasomal degradation of FLT3 (PubMed:20508617).
  Evidence for the pathway: by sequence model
Member: Ubiquitin-conjugating enzyme E2 N, gene UBE2N, UniProt P61088, EC 2.3.2.23
  S-ubiquitinyl-[E1 ubiquitin-activating enzyme]-L-cysteine + [E2 ubiquitin-conjugating enzyme]-L-cysteine = [E1 ubiquitin-activating enzyme]-L-cysteine + S-ubiquitinyl-[E2 ubiquitin-conjugating enzyme]-L-cysteine. PMID:20061386
  Regulation: Activity is inhibited by binding to OTUB1, which prevents 'Lys-63'-linked polyubiquitination (PubMed:20725033, PubMed:22325355, PubMed:22367539). Activity is inhibited by GPS2, leading to prevent 'Lys-63'-linked polyubiquitination (By similarity).
  Location: Nucleus. Cytoplasm
  Evidence for the pathway: by sequence model
Member: (E3-independent) E2 ubiquitin-conjugating enzyme, gene UBE2O, UniProt Q9C0C9, EC 2.3.2.24
  S-ubiquitinyl-[E1 ubiquitin-activating enzyme]-L-cysteine + [acceptor protein]-L-lysine = [E1 ubiquitin-activating enzyme]-L-cysteine + N(6)-monoubiquitinyl-[acceptor protein]-L-lysine. PMID:23455153, PMID:24703950, PMID:40983751
  Regulation: inhibited by phenylarsine oxide (PAO).
  Location: Cytoplasm. Nucleus
  Function: E2/E3 hybrid ubiquitin-protein ligase that displays both E2 and E3 ligase activities and mediates monoubiquitination of target proteins (PubMed:23455153, PubMed:24703950). Negatively regulates TRAF6-mediated NF-kappa-B activation independently of its E2 activity (PubMed:23381138). Acts as a positive regulator of BMP7 signaling by mediating monoubiquitination of SMAD6, thereby regulating adipogenesis (PubMed:23455153). Mediates monoubiquitination at different sites of the nuclear localization signal (NLS) of BAP1, leading to cytoplasmic retention of BAP1. Also able to monoubiquitinate the NLS of other chromatin-associated proteins, such as INO80 and CXXC1, affecting their subcellular location (PubMed:24703950). Acts as a regulator of retrograde transport by assisting the TRIM27:MAGEL2 E3 ubiquitin ligase complex to mediate 'Lys-63'-linked ubiquitination of WASHC1, leading to promote endosomal F-actin assembly (PubMed:23452853). Mediates the monoubiquitination of cytoplasmic CTNNA1 to promote cell-to-extracellular matrix adhesions. Mechanistically, ubiquitination of CTNNA1 triggers a binding switch from beta- catenin/CTNNB1 to vinculin/VCL that directs CTNNA1 to mediate matrix adhesion (PubMed:40983751).
  Evidence for the pathway: by sequence model
Member: Ubiquitin-conjugating enzyme E2 Q1, gene UBE2Q1, UniProt Q7Z7E8, EC 2.3.2.23
  S-ubiquitinyl-[E1 ubiquitin-activating enzyme]-L-cysteine + [E2 ubiquitin-conjugating enzyme]-L-cysteine = [E1 ubiquitin-activating enzyme]-L-cysteine + S-ubiquitinyl-[E2 ubiquitin-conjugating enzyme]-L-cysteine.
  Location: Nucleus. Cell projection, filopodium. Cytoplasm, cytosol
  Function: Catalyzes the covalent attachment of ubiquitin to other proteins (PubMed:22496338). May be involved in hormonal homeostasis in females. Involved in regulation of B4GALT1 cell surface expression, B4GALT1-mediated cell adhesion to laminin and embryoid body formation (By similarity).
  Evidence for the pathway: by sequence model
Member: Ubiquitin-conjugating enzyme E2 Q2, gene UBE2Q2, UniProt Q8WVN8, EC 2.3.2.23
  S-ubiquitinyl-[E1 ubiquitin-activating enzyme]-L-cysteine + [E2 ubiquitin-conjugating enzyme]-L-cysteine = [E1 ubiquitin-activating enzyme]-L-cysteine + S-ubiquitinyl-[E2 ubiquitin-conjugating enzyme]-L-cysteine.
  Location: Cytoplasm
  Function: Accepts ubiquitin from the E1 complex and catalyzes its covalent attachment to other proteins. In vitro catalyzes 'Lys-48'-linked polyubiquitination.
  Evidence for the pathway: by sequence model
Member: Ubiquitin-conjugating enzyme E2Q-like protein 1, gene UBE2QL1, UniProt A1L167, EC 2.3.2.23
  S-ubiquitinyl-[E1 ubiquitin-activating enzyme]-L-cysteine + [E2 ubiquitin-conjugating enzyme]-L-cysteine = [E1 ubiquitin-activating enzyme]-L-cysteine + S-ubiquitinyl-[E2 ubiquitin-conjugating enzyme]-L-cysteine.
  Location: Nucleus
  Function: Probable E2 ubiquitin-protein ligase that catalyzes the covalent attachment of ubiquitin to target proteins. May facilitate the monoubiquitination and degradation of MTOR and CCNE1 through interaction with FBXW7.
  Evidence for the pathway: by sequence model
Member: Ubiquitin-conjugating enzyme E2 R2, gene UBE2R2, UniProt Q712K3, EC 2.3.2.23
  S-ubiquitinyl-[E1 ubiquitin-activating enzyme]-L-cysteine + [E2 ubiquitin-conjugating enzyme]-L-cysteine = [E1 ubiquitin-activating enzyme]-L-cysteine + S-ubiquitinyl-[E2 ubiquitin-conjugating enzyme]-L-cysteine. PMID:12037680, PMID:20061386, PMID:38326650
  Regulation: Neddylation of CUL2 in the CRL2(FEM1C) E3 ligase complex increases substrate affinity of UBE2R2 and the ubiquitin-transfer rate in the E2-E3 complex.
  Function: E2 ubiquitin-conjugating enzyme that accepts ubiquitin from an E1 ubiquitin-activating protein, and catalyzes its covalent attachment to other proteins by an E3 ubiquitin-protein ligase complex (PubMed:12037680, PubMed:20061386, PubMed:38326650). In vitro catalyzes monoubiquitination and 'Lys-48'-linked polyubiquitination (PubMed:12037680, PubMed:20061386, PubMed:38326650). Works in collaboration with various Cul1-RING and Cul2-RING E3 ligase complexes (PubMed:38326650). May be involved in degradation of katenin (PubMed:12037680).
  Evidence for the pathway: experimental (PMID:38326650)
Member: Ubiquitin-conjugating enzyme E2 S, gene UBE2S, UniProt Q16763, EC 2.3.2.23
  S-ubiquitinyl-[E1 ubiquitin-activating enzyme]-L-cysteine + [E2 ubiquitin-conjugating enzyme]-L-cysteine = [E1 ubiquitin-activating enzyme]-L-cysteine + S-ubiquitinyl-[E2 ubiquitin-conjugating enzyme]-L-cysteine. PMID:19820702, PMID:19822757, PMID:20061386, PMID:27910872
  Evidence for the pathway: experimental (PMID:19820702, PMID:19822757, PMID:27910872)
Member: Ubiquitin-conjugating enzyme E2 T, gene UBE2T, UniProt Q9NPD8, EC 2.3.2.23
  S-ubiquitinyl-[E1 ubiquitin-activating enzyme]-L-cysteine + [E2 ubiquitin-conjugating enzyme]-L-cysteine = [E1 ubiquitin-activating enzyme]-L-cysteine + S-ubiquitinyl-[E2 ubiquitin-conjugating enzyme]-L-cysteine. PMID:20061386
  Location: Nucleus
  Evidence for the pathway: by sequence model
Member: Ubiquitin-conjugating enzyme E2 U, gene UBE2U, UniProt Q5VVX9, EC 2.3.2.23
  S-ubiquitinyl-[E1 ubiquitin-activating enzyme]-L-cysteine + [E2 ubiquitin-conjugating enzyme]-L-cysteine = [E1 ubiquitin-activating enzyme]-L-cysteine + S-ubiquitinyl-[E2 ubiquitin-conjugating enzyme]-L-cysteine.
  Function: Catalyzes the covalent attachment of ubiquitin to other proteins.
  Evidence for the pathway: by sequence model
Member: Ubiquitin-conjugating enzyme E2 W, gene UBE2W, UniProt Q96B02, EC 2.3.2.23, 2.3.2.25
  S-ubiquitinyl-[E1 ubiquitin-activating enzyme]-L-cysteine + [E2 ubiquitin-conjugating enzyme]-L-cysteine = [E1 ubiquitin-activating enzyme]-L-cysteine + S-ubiquitinyl-[E2 ubiquitin-conjugating enzyme]-L-cysteine. PMID:20061386
  S-ubiquitinyl-[E1 ubiquitin-activating enzyme]-L-cysteine + [acceptor protein]-N-terminal-amino acid = [E1 ubiquitin-activating enzyme]-L-cysteine + N-terminal-ubiquitinyl-[acceptor protein]. PMID:23560854, PMID:23696636
  Location: Nucleus
  Function: Accepts ubiquitin from the E1 complex and catalyzes its covalent attachment to other proteins (PubMed:20061386, PubMed:21229326). Specifically monoubiquitinates the N-terminus of various substrates, including ATXN3, MAPT/TAU, POLR2H/RPB8 and STUB1/CHIP, by recognizing backbone atoms of disordered N-termini (PubMed:23560854, PubMed:23696636, PubMed:25436519). Involved in degradation of misfolded chaperone substrates by mediating monoubiquitination of STUB1/CHIP, leading to recruitment of ATXN3 to monoubiquitinated STUB1/CHIP, and restriction of the length of ubiquitin chain attached to STUB1/CHIP substrates by ATXN3. After UV irradiation, but not after mitomycin-C (MMC) treatment, acts as a specific E2 ubiquitin-conjugating enzyme for the Fanconi anemia complex by associating with E3 ubiquitin-protein ligase FANCL and catalyzing monoubiquitination of FANCD2, a key step in the DNA damage pathway (PubMed:19111657, PubMed:21229326). In vitro catalyzes 'Lys-11'-linked polyubiquitination. UBE2W-catalyzed ubiquitination also occurs in the presence of inactive RING/U-box type E3s, i.e. lacking the active site cysteine residues to form thioester bonds with ubiquitin, or even in the absence of E3, albeit at a slower rate (PubMed:25436519).
  Evidence for the pathway: by sequence model

Pathway: protein ubiquitination (protein modification) in Homo sapiens (Human). (part 12 of 13)
